Reaction: NADP(+) (CHEBI:18009) + (S)-malate(2-) (CHEBI:15589) => NADPH (CHEBI:16474) + carbon dioxide (CHEBI:16526) + pyruvate (CHEBI:15361)

Mechanism proposal 1 (rating 3 of 3): The catalysis by malate enzymes generally proceeds in two steps - dehydrogenation of the malate to produce oxaloacetate and then decarboxylation to produce pyruvate. A bound metal divalent cation (Mg2+ or Mn2+) polarises the C2 hydroxyl of malate for dehydrogenation and stabilises the C2 enolic oxygen for decarboxylation. Lys183 is the most likely candidate for a general acid to protonate the enol-pyruvate product of decarboxylation. Tyr112 plays a vital role in the dehydrogenation reaction although the structural basis for such a role is yet to be determined. Many other residues are involved in substrate binding and stabilisation.
Step 1. Asp278 deprotonates Lys183, which deprotonates the hydroxyl group of malate, which eliminates a hydride ion that is added to NADP.
Step 2. The reduced intermediate decarboxylates with concomitant double bond rearrangement.
Step 3. The oxyanion collapses, reducing the C=C with concomitant deprotonation of Tyr112.
Step 4. Tyr112 deprotonates Lys183 which deprotonates Asp278 in an inferred return step.
Chemical components: intermediate terminated, inferred reaction step, overall product formed, bimolecular elimination, hydride transfer, proton relay, aromatic bimolecular nucleophilic addition, native state of enzyme regenerated, unimolecular elimination by the conjugate base, intermediate collapse, assisted keto-enol tautomerisation, decarboxylation, overall reactant used, intermediate formation, proton transfer
References: (PMID:12962632); (PMID:10700286)

Catalytic residues:
- Arg165 (Arg165 in PDB 1do8 chain A, CATH 3.40.50.10380): electrostatic stabiliser, hydrogen bond donor
- Lys183 (Lys183 in PDB 1do8 chain A, CATH 3.40.50.10380): electrostatic stabiliser, hydrogen bond donor, proton acceptor, proton donor, proton relay
- Asn421 (Asn421 in PDB 1do8 chain A, CATH 3.40.50.720): electrostatic stabiliser, hydrogen bond donor
- Tyr112 (Tyr112 in PDB 1do8 chain A, CATH 3.40.50.10380): electrostatic stabiliser, hydrogen bond acceptor, hydrogen bond donor, proton acceptor, proton donor
- Asp278 (Asp278 in PDB 1do8 chain A, CATH 3.40.50.720): hydrogen bond acceptor, proton acceptor, proton donor
- Asp279 (Asp279 in PDB 1do8 chain A, CATH 3.40.50.720): metal ligand
- Asp256 (Asp256 in PDB 1do8 chain A, CATH 3.40.50.10380): metal ligand
- Glu255 (Glu255 in PDB 1do8 chain A, CATH 3.40.50.10380): metal ligand

The enzyme is malate dehydrogenase (oxaloacetate-decarboxylating) (EC 1.1.1.38), M-CSA entry 21. Reference protein: ME2 (P23368) of Homo sapiens (Human).
Malic enzymes are found in most living organisms, including bacteria and humans. They catalyse the conversion of L-malate to pyruvate with the concomitant reduction of the cofactor NAD+ or NADP+. In mammals three isoforms have been identified, a cytosolic NADP+ dependent enzyme, a mitochondrial NADP+ dependent enzyme and a mitochondrial NAD+ dependent enzyme. Each has a specific role, for example the mitochondrial NAD+ dependent enzyme is important for the metabolism of glutamine for energy production in rapidly proliferating tissues and tumours.
